Pathway figure: The ARF model and of the p53 signaling pathway []
Paper: A Digitally Programmable Cytomorphic Chip for Simulation of Arbitrary Biochemical Reaction Networks. Sung Sik Woo, et al. IEEE Trans Biomed Circuits Syst. ;12(2):360-378. PMC5922985, F11
Automatic matches of the figure's words to Homo sapiens gene names (unchecked): CDKN2A, TP53, MDM2

Caption: (a) The ARF model and of the p53 signaling pathway []. (b) Connectivity configuration for the model. Blocks 1–4 form a negative feedback loop (p53 production→Mdm2mRNA→Mdm2→Mdm2_p53→p53 degradation) and Blocks 5–7 comprise a cascade reaction (IR event→damDNA→ARF→ARF_Mdm2→Mdm2 degradation) which triggers an oscillation in the loop. Note that the rates of Mdm2-dependent p53 degradation (Reaction 4) and ARF-dependent Mdm2 degradation (Reaction 14) are propagated to the blocks that produce p53tot (Block 1) and Mdm2tot (Block 4), respectively. Note also that Mdm2 reacts with both p53 and ARF, so the fan-out configuration is used for Block 2 and 7. (a) Reprinted figure originally published in [C. J. Proctor and D. A. Gray, “Explaining oscillations and variability in the p53-Mdm2 system,” BMC Syst. Biol., vol. 2, p. 75, 2008], available from: http://www.biomedcentral.com/1752-0509/2/75. Copyright 2008 Proctor and Gray; licensee BioMed Central Ltd. The latter article is an Open Access article distributed under the terms of the Creative Commons Attribution License (http://creativecommons.org/licenses/by/2.0).
